Candidate Homo sapiens genes, from OCR of the figure and alias matching: MAPK3, TLR4, TLR2, GABPA, NFE2L2, NFKB2, HIF1A

Caption: Pathophysiological mechanisms of long-COVID neurological manifestations and neuroprotective effects of medical gases.Schematic representation of SARS-CoV-2 neuroinvasion pathways and the neuroprotective mechanisms of medical gases in long-COVID brain fog. (A) Pathophysiology: SARS-CoV-2 enters the CNS via three main routes: the olfactory pathway (through the nose), trigeminal ganglia, and retrograde axonal transport. This neuroinvasion leads to neuroinflammation (characterized by activated microglia and astrocytes releasing inflammatory cytokines) and oxidative stress (with increased reactive oxygen species and cell apoptosis). (B) Medical gases intervention: Different medical gases exert neuroprotective effects through specific molecular mechanisms. Hyperbaric oxygen (O2) upregulates oxygen- and pressure-sensitive genes and promotes stem cell proliferation and neurogenesis, leading to enhanced neuroplasticity and improved cognitive function. Hydrogen (H) upregulates regulatory T cells (T-reg) and inhibits IL-1β and ROS production, reducing neuroinflammation. Xenon (Xe) inhibits NMDA receptors at the glycine site, reducing excitotoxicity and preserving neuronal function. Argon (Ar) modulates TLR2/4, activates the ERK1/2 pathway, and upregulates Nrf2, resulting in reduced oxidative stress and inhibition of apoptosis. Volatile anesthetics (isoflurane/sevoflurane/desflurane) inhibit the TLR-4/NF-κB pathway and activate HIF-1α, attenuating inflammatory responses and reducing pro-inflammatory cytokines. Collectively, these interventions contribute to improved neurological outcomes in long-COVID patients experiencing brain fog. Created with BioRender.com. CNS: Central nervous system; COVID-19: coronavirus disease 19; ERK1/2: extracellular signal-regulated kinase 1/2; HIF-1α: hypoxia-inducible factor 1-alpha; IL: interleukin; NF: nuclear factor; NMDA: N-methyl-D-aspartate; Nrf2: nuclear factor erythroid 2-related factor 2; ROS: reactive oxygen species; SARS-CoV-2: severe acute respiratory syndrome coronavirus 2; TLR: Toll-like receptor
Paper: Neuroprotection of medical gases: a potential effect on treating cognitive impairments in neurological symptoms of long-COVID. Alon Gorenshtein, et al. Med Gas Res. 2026;16(1). PMC12318571, F1
Pathway figure: Pathophysiological mechanisms of long-COVID neurological manifestations and neuroprotective effects of medical gases
